Reaction: O-(S-3R-hydroxyeicosanoylpantetheine-4'-phosphoryl)-L-serine residue = O-[S-(2E-eicosenoylpantetheine)-4'-phosphoryl]-L-serine residue + H2O
Mass and charge balanced.
Compounds:
- O-(S-3R-hydroxyeicosanoylpantetheine-4'-phosphoryl)-L-serine residue (MNXM12842; chebi:83441), C34H63N3O10PS*2, charge -1, SMILES [*]N[C@@H](COP(=O)([O-])OCC(C)(C)[C@@H](O)C(=O)NCCC(=O)NCCSC(=O)C[C@H](O)CCCCCCCCCCCCCCCCC)C([*])=O
- O-[S-(2E-eicosenoylpantetheine)-4'-phosphoryl]-L-serine residue (MNXM13135; chebi:87847), C34H61N3O9PS*2, charge -1, SMILES [*]N[C@@H](COP(=O)([O-])OCC(C)(C)[C@@H](O)C(=O)NCCC(=O)NCCSC(=O)/C=C/CCCCCCCCCCCCCCCCC)C([*])=O
- H2O (WATER; mnx:WATER), H2O, charge 0, SMILES [H]O[H]

The same reaction in each source database:
- MetaCyc: a (3R)-3-hydroxyicosanoyl-[acp] => a (2E)-icos-2-enoyl-[acp] + H2O
- ModelSEED: R-3-hydroxyarachidoyl-ACPs = H2O + a trans-eicos-2-enoyl-[acp]

Names: 3-hydroxyarchidoyl-[acp] dehydrase; RXN1G-320.c; 3-hydroxyacyl-[acyl-carrier-protein] dehydratase
EC numbers: 2.3.1.-; 4.2.1.59 (3-hydroxyacyl-[acyl-carrier-protein] dehydratase)
Source identifiers: MetaCyc RXN1G-320, ModelSEED rxn26623
MetaNetX MNXR123539
